Glycine
Xenopus laevis, Comparative Toxicogenomics Database, MeSH D005998

Effects on cell and tissue processes:
- [2-(4-(6-chloro-1,3-benzoxazol-2-yloxy)phenoxy)-2'-fluoro-N-methylpropionanilide affects neurotransmitter metabolic process] which results in decreased abundance of Glycine (PMID 34126306)
